Increase, Incomplete ecdysis leads to Increase, Mortality
Key event relationship 1002, AOP-Wiki
Upstream event: Increase, Incomplete ecdysis
Downstream event: Increase, Mortality

Part of:
- Ecdysone receptor agonism leading to mortality via suppression of Ftz-f1 (AOP 4)
- Ecdysone receptor hyperactivation leading to mortality via mis-timed activation of nuclear receptor cascade (AOP 342)
- Ecdysone receptor antagonism leading to mortality via mis-timed ecdysone receptor-responsive nuclear receptor cascade (AOP 343)
- Doda decarboxylase leading to mortality (AOP 466)